MNXR186466: 2-dehydropantolactone reductase (Re-specific)

Reaction: (R)-pantolactone + NADP(+) = NADPH
Not balanced or not checked.
Compounds:
- (R)-pantolactone (MNXM1966; chebi:16719), C6H10O3, charge 0, SMILES CC1(C)COC(=O)[C@@H]1O
- NADP(+) (MNXM5; chebi:58349), C21H25N7O17P3, charge -3, SMILES NC(=O)C1=CC=C[N+]([C@@H]2O[C@H](COP(=O)([O-])OP(=O)([O-])OC[C@H]3O[C@@H](N4C=NC5=C4N=CN=C5N)[C@H](OP(=O)([O-])[O-])[C@@H]3O)[C@@H](O)[C@H]2O)=C1
- NADPH (MNXM738702; chebi:57783), C21H26N7O17P3, charge -4, SMILES NC(=O)C1=CN([C@@H]2O[C@H](COP(=O)([O-])OP(=O)([O-])OC[C@H]3O[C@@H](N4C=NC5=C4N=CN=C5N)[C@H](OP(=O)([O-])[O-])[C@@H]3O)[C@@H](O)[C@H]2O)C=CC1
EC numbers: 1.1.1.168 (2-dehydropantolactone reductase (Re-specific)); 1.1.1.214 (2-dehydropantolactone reductase (Si-specific)); 1.1.1.358 (2-dehydropantolactone reductase)

The same reaction in each source database:
- ModelSEED rxn45727: NADP + (R)-Pantolactone = NADPH + H+
